MNXR169798: reaction in the MetaNetX namespace

Reaction: 13-hydroxy-octadecanoate + H(+) + octadecanoate = 13-octadecanoyloxy-octadecanoate + H2O
Mass and charge balanced.

The same reaction in each source database:
- Rhea 52084: 13-octadecanoyloxy-octadecanoate + H2O = 13-hydroxy-octadecanoate + octadecanoate + H(+)
